Organism: Paenibacillus sp. JDR-2
Source: RegPrecise 3
Regulator type: RNA regulatory element
Size: 1 genes in 1 operons
Method: comparative genomics reconstruction; positions are relative to the first gene's start codon

Regulated operons:
Operon argS
  Element: TAACATCGAGGAACG... at -309 (score 98.7)
  argS (Pjdr2_5355): Arginyl-tRNA synthetase (EC 6.1.1.19)

Regulon: T-box(Arg) regulon
Biological process: Amino acid metabolism
Effector: Arg-tRNA
Regulator family: RF00230
Regulog: T-box(Arg) - Bacillales
